# Trem2
Organism: Mus musculus
Protein name: Triggering receptor expressed on myeloid cells 2

Receptors in cell-cell communication lists:
Sema6d (Semaphorin-6D): listed by Baccin 2020, OmniPath ligrecextra; most lists have ligand and receptor the other way round; membrane ligand; curators' verdict: irrelevant
Csf1r (Macrophage colony-stimulating factor 1 receptor): listed by ConnectomeDB2025; inferred from the human pair; PMID 33841415